Hypoxia signaling pathway
Intertwined regulators: hypoxia pathway proteins, microRNAs, and phosphodiesterases in the control of steroidogenesis. Stephen Ariyeloye, et al. Pflugers Arch. 2024 Feb 15;476(9). PMC11310285, F1

Hypoxia signaling pathway. Under normal oxygen levels (normoxia), hypoxia-inducible factor (HIF)-α subunits are hydroxylated by HIF prolyl hydroxylase domain proteins (PHDs). PHDs require oxygen (O2), ferrous iron (Fe2+), and 2-oxoglutarate (2-OG) for their activity. Hydroxylated HIFs are recognized and bound by the von Hippel-Lindau tumor suppressor protein (VHL). VHL recruits components of the E3-ubiquitin ligase complex and facilitates the ubiquitination and proteasomal degradation of hydroxylated HIFs. HIF is also regulated in a VHL-independent manner by the activity of factor inhibiting HIF1 (FIH), an asparaginyl hydroxylase. The conserved asparaginyl (Asn) residue within the C-terminal activation domain in HIFα is hydroxylated under normoxia or mild hypoxia, thereby suppressing HIF transcriptional activity by preventing interaction with the transcriptional coactivators p300/CBP. Conversely, under conditions of relatively low oxygen levels (hypoxia), PHD activity and the degradation of HIFα subunits as well as FIH activity are inhibited. Therefore, HIFα subunits are stabilized and are able to dimerize with the HIFβ subunit. In the nucleus, active HIFα/β dimer in complex with other cofactors promote the transcription of target genes with hypoxia response elements (HREs) such as transferrin (Tf), erythropoietin (Epo), numerous microRNAs, and other genes involved in metabolism, angiogenesis, erythropoiesis, steroidogenesis, and other hypoxia regulated processes

Automatic matches of the figure's words to Homo sapiens gene names (unchecked): HIF1A, VHL, TF
